Regulon: AraR regulon
Organism: Bacteroides eggerthii DSM 20697
Source: RegPrecise 3
Regulator type: Transcription factor
Regulation mode: repressor
Size: 7 genes in 2 operons
Method: comparative genomics reconstruction; positions are relative to the first gene's start codon
Biological process: Arabinose utilization
Effector: Arabinose
Regulator family: NrtR
Regulator locus tag: BACEGG_01534
Regulog: AraR - Bacteroidaceae

Regulated operons:
- agaL. Sites: CAAGTGTATATGTTACACAAC at -97 (score 5); AAGGTGTTATTTTTACACTCT at -46 (score 5.7). Genes: agaL (BACEGG_00165): alpha-glucosidase, GH97 family.
- araM-araP-araR-araD-araA-araB. Sites: AAAGTGTATATATTACACCAA at -84 (score 5.7); AAAGTGTTACTTTTACACCCG at -60 (score 5.5). Genes: araM (BACEGG_01536): L-arabinose mutarotase; araP (BACEGG_01535): Predicted sodium-dependent arabinose transporter, MFS family; araR (BACEGG_01534): Transcriptional regulator for arabinose utilization, NrtR family; araD (BACEGG_01533): L-ribulose-5-phosphate 4-epimerase (EC 5.1.3.4); araA (BACEGG_01532): L-arabinose isomerase (EC 5.3.1.4); araB (BACEGG_01531): Ribulokinase (EC 2.7.1.16).
